Pathway: glycerophospholipid metabolism
Organism: Chlorobaculum tepidum (strain ATCC 49652 / DSM 12025 / NBRC 103806 / TLS) (Chlorobium tepidum)

Class: Membrane lipid metabolism

Member: Glycerol-3-phosphate dehydrogenase [NAD(P)+], gene gpsA (CT0092), UniProt Q8KG76, EC 1.1.1.94
  dihydroxyacetone phosphate + NADH + H(+) => sn-glycerol 3-phosphate + NAD(+) [RHEA:11092]
  dihydroxyacetone phosphate + NADPH + H(+) => sn-glycerol 3-phosphate + NADP(+) [RHEA:11096]
  Location: Cytoplasm
  Evidence for the pathway: by sequence model
